Target: LAMC2
Organism: Homo sapiens
Identifier: Q13753
Protein name: Laminin subunit gamma-2

Regulation collected from pathway and interaction resources:
MMP2 (72 kDa type IV collagenase) activates LAMC2 [SIGNOR; PMID 9211848]
Signalling regulators without a cited paper, each activates LAMC2: CASP3, CASP7, EGF, EGFR, PRKCA [Wang]
AR (Androgen receptor) regulates transcription of LAMC2 [HTRIdb; PMID 20610535]
CTNNB1 (Catenin beta-1) induces transcription of LAMC2 [TFactS; PMID 11719433]
E2F4 (Transcription factor E2F4) regulates transcription of LAMC2 [HTRIdb; PMID 17531812]
FOSB+JUN complex induces transcription of LAMC2 [ExTRI, NTNU.Curated; PMID 10749670]
FOSB+JUNB complex induces transcription of LAMC2 [ExTRI, NTNU.Curated; PMID 10749670]
FOSB+JUND complex induces transcription of LAMC2 [ExTRI, NTNU.Curated; PMID 10749670]
FOSL1+JUN complex induces transcription of LAMC2 [ExTRI, NTNU.Curated; PMID 10749670]
FOSL1+JUNB complex induces transcription of LAMC2 [ExTRI, NTNU.Curated; PMID 10749670]
FOSL1+JUND complex induces transcription of LAMC2 [ExTRI, NTNU.Curated; PMID 10749670]
FOSL2+JUN complex induces transcription of LAMC2 [ExTRI, NTNU.Curated; PMID 10749670]
FOSL2+JUNB complex induces transcription of LAMC2 [ExTRI, NTNU.Curated; PMID 10749670]
FOSL2+JUND complex induces transcription of LAMC2 [ExTRI, NTNU.Curated; PMID 10749670]
FOS+JUN complex induces transcription of LAMC2 [ExTRI, NTNU.Curated; PMID 10749670]
FOS+JUNB complex induces transcription of LAMC2 [ExTRI, NTNU.Curated; PMID 10749670]
FOS+JUND complex induces transcription of LAMC2 [ExTRI, NTNU.Curated; PMID 10749670]
JUN complex induces transcription of LAMC2 [ExTRI, NTNU.Curated; PMID 10749670]
JUN (Transcription factor Jun) induces transcription of LAMC2 [NTNU.Curated; PMID 10749670]
JUNB complex induces transcription of LAMC2 [ExTRI, NTNU.Curated; PMID 10749670]
JUNB+JUND complex induces transcription of LAMC2 [ExTRI, NTNU.Curated; PMID 10749670]
JUND complex induces transcription of LAMC2 [ExTRI, NTNU.Curated; PMID 10749670]
JUN+JUNB complex induces transcription of LAMC2 [ExTRI, NTNU.Curated; PMID 10749670]
JUN+JUND complex induces transcription of LAMC2 [ExTRI, NTNU.Curated; PMID 10749670]
SMAD4 (SMAD family member 4) induces transcription of LAMC2 [ExTRI, NTNU.Curated; PMID 18664273]
ZEB1 (Zinc finger E-box-binding homeobox 1) represses transcription of LAMC2 [DoRothEA-A, ENCODE-distal, HTRI, HTRIdb, TRRUST, DoRothEA confidence A; PMID 20729552]
hsa-miR-146;hsa-miR-146a targets the mRNA of LAMC2 [miRTarBase; PMID 25214035]
hsa-miR-199b-5p targets the mRNA of LAMC2 [miRTarBase, miRecords; PMID 15131085]
hsa-miR-29a-3p targets the mRNA of LAMC2 [miRTarBase; PMID 24091622]
hsa-miR-29b targets the mRNA of LAMC2 [miRTarBase; PMID 24091622]
hsa-miR-29c targets the mRNA of LAMC2 [miRTarBase; PMID 24091622]
Binding partners, no direction known: LAMA3 [NetPath, Wang; PMID 12867433, 8143784]; LAMB3 [HPRD, NetPath, Wang; PMID 10964684, 12867433, 8143784]

Intercellular roles and location: adhesion, ecm, extracellular, intracellular, ligand, matrix adhesion, secreted